Transcription factor: FOXQ1 (forkhead box Q1)
Species: Homo sapiens
Database: CollecTRI
Content: signed transcription factor to target gene interactions collected from curated and text-mined resources

Activated targets (8):
- ZEB2 (zinc finger E-box binding homeobox 2): ExTRI, NTNU curated; PMID 24005989
- VEGFA (vascular endothelial growth factor A): TRRUST; PMID 20145154
- RSPO2 (R-spondin 2): TRRUST; PMID 20145154
- TWIST1 (twist family bHLH transcription factor 1): TRRUST; PMID 23723077
- WNT3A (Wnt family member 3A): TRRUST; PMID 20145154
- CDKN1A (cyclin dependent kinase inhibitor 1A): ExTRI, NTNU curated; PMID 20145154
- BCL11A (BCL11 transcription factor A): TRRUST; PMID 20145154
- VCAN (versican): ExTRI, NTNU curated; PMID 24005989

Repressed targets (2):
- TAGLN (transgelin): ExTRI, GOA; PMID 10896677
- MYLK (myosin light chain kinase): ExTRI, GEREDB, NTNU curated, SIGNOR; PMID 10896677, 23946491

Targets with no sign in the literature, counted as activated by default (8):
- FOXQ1 (forkhead box Q1): ExTRI; PMID 23383267
- NRXN3 (neurexin 3): ExTRI; PMID 23383267
- CDH1 (cadherin 1): ExTRI, TRRUST; PMID 21285253, 23403865
- BGLAP (bone gamma-carboxyglutamate protein): ExTRI; PMID 9231754
- BMP4 (bone morphogenetic protein 4): ExTRI; PMID 15688035
- ITK (IL2 inducible T cell kinase): ExTRI; PMID 21285253
- IBSP (integrin binding sialoprotein): ExTRI; PMID 15722554
- IGFBP6 (insulin like growth factor binding protein 6): ExTRI; PMID 19322032
